A lipid-related gene of Macaca mulatta (LIPID MAPS Proteome Database).

KEGG pathways: Riboflavin metabolism
GO function: acid phosphatase activity (IEA)
GO process: hematopoietic progenitor cell differentiation (IEA)
GO component: mitochondrion (IEA)
Domains: Histidine phosphatase superfamily; Histidine phosphatase superfamily, clade-2

The entry described above is ACP6, acid phosphatase 6, lysophosphatidic (Macaca mulatta).